Complex: MGAT2-SLC35A2(splice variant 2) complex
Species: Homo sapiens
Database: CORUM
Description: One of the subunits of this complex is a splice variant 2 of SLC35A2 protein.
Synonyms: MGAT2-UGT1 complex
Functions: Golgi membrane; UDP-galactose transmembrane transport
Purification: fluorescence polarization spectroscopy; fluorescent resonance energy transfer
Reference: PMID 25944901

Subunits (2):
- MGAT2 (alpha-1,6-mannosyl-glycoprotein 2-beta-N-acetylglucosaminyltransferase): Alpha-1,6-mannosyl-glycoprotein 2-beta-N-acetylglucosaminyltransferase
- SLC35A2 (solute carrier family 35 member A2): UDP-galactose translocator
